Organism: Mus musculus
Assembly: Heterodimer

Components:
1. GTP(4-) (CHEBI:37565), 1 copy
2. Etf1 (Eukaryotic peptide chain release factor subunit 1, UniProt Q8BWY3), 1 copy
3. Gspt1 (Eukaryotic peptide chain release factor GTP-binding subunit ERF3A, UniProt Q8R050), 1 copy

EC: 3.6.5
Rhea reactions: RHEA:19669
Evidence: biological system reconstruction evidence based on orthology evidence used in manual assertion (ECO:0005544)
References: PMID 16777602, PMID 16914449, PMID 19417105, PMID 19906736

Complex: ERF1-ERF3 translation release factor complex, Gspt1 variant
Complex Portal accession: CPX-670
Also called: ERF1-ERF3A complex

Required for the termination of protein synthesis which occurs when one of three stop codons (UAA, UAG or UGA) enters the ribosomal A site. Etf1 stimulates GTP binding to Gspt1, inducing the GTPase activity of Gspt1 that couples codon recognition and Etf1 peptidyl-tRNA hydrolysis to ensure rapid and efficient peptide release from the ribosome.

Properties: Etf1 interacts with Gspt1 exclusively via their C-terminal domains. The interaction of the middle domain (M) of Etf1 with the GTP-binding domain of Gspt1 stabilizes the switch regions of Gspt1, which are disordered in free eRF3 therefore enabling them to bind gamma-phosphate and Mg2+.

Gene Ontology: cytoplasm (GO:0005737); translational termination (GO:0006415); GTPase activity (GO:0003924); translation release factor complex (GO:0018444); translation release factor activity (GO:0003747)